Pathway figure: Toll-like receptor signaling pathways in the prefrontal cortex
Paper: Chronic ethanol consumption: role of TLR3/TRIF-dependent signaling. Gizelle M. McCarthy, et al. Addict Biol. ;23(3):889-903. PMC5828779, F5
Possible Homo sapiens genes, matched automatically to the figure's text: TLR2, TLR4, CD14, TLR3, IRAK4, IRAK1, TRAF6, TLR7, TRAF3, TBK1, IRF3, IRF7, CXCL10, MYD88

Caption: Schematic of the Toll-like receptor (TLR) signaling pathways in the prefrontal cortex. Dark blue represents RNA changes at 24 hours, purple represents RNA changes at 0 hour, black dots indicate that polyinosinic:polycytidylic acid-induced mRNA was decreased with Amlexanox, checkered hatching represents protein increases at 0 and 24 hours while diagonal hatching represents protein increases at 24 hours. Gray represents no change, and white indicates that the pathway component was not measured in this study. Light blue means that expression was too low to measure in this study [Colour figure can be viewed at wileyonlinelibrary.com]
